SynGO synapse annotation of Sypl1
Organism: Rattus norvegicus
Type: Gene Ontology causal activity model
Rationale: Pantophysin, a homologue of synaptophysin, is enriched in purified synaptic vesicles.. Experimental description: SVs were purified from rat brain

Annotated activities:
1. activity of Sypl1 [PMID 17110340]
   occurs in: synaptic vesicle membrane (part of brain) [PMID 17110340]

Gene products: Sypl1